glycolate and glyoxylate degradation II (MetaCyc pathway; reactions matched in BKMS-react)

1. acetyl-CoA + glyoxylate + H2O = (S)-malate + CoA
   enzyme: malate synthase (EC 2.3.3.9) [Homo sapiens CLYBL; Mus musculus Clybl; Saccharomyces cerevisiae S288C MLS1, DAL7; Escherichia coli K-12 aceB, glcB; Arabidopsis thaliana MLS]; isocitrate lyase (EC 4.1.3.1) [Saccharomyces cerevisiae S288C ICL1; Escherichia coli K-12 aceA; Arabidopsis thaliana ICL]
   note: natural substrates
   ids: KEGG R00472; MetaCyc MALSYN-RXN; SABIO-RK 152; BRENDA BR47548,BS381320
2. electron-transfer quinone + glycolate = electron-transfer quinol + glyoxylate
   enzyme: glycolate dehydrogenase (EC 1.1.99.14) [Escherichia coli K-12 glcD, glcE, glcF; Bacillus subtilis subsp. subtilis str. 168 glcD, glcF]
   note: natural substrates
   ids: MetaCyc RXN0-7229
Gene names in square brackets are Swiss-Prot proteins with that EC number.